One subsystem of Yilmaz2016 - Genome scale metabolic model - Caenorhabditis elegans (iCEL1273) (BioModels MODEL1604210000), a genome-scale metabolic model of Caenorhabditis elegans: 3 reactions and 4 genes.

reaction | equation | compartment | EC | gene rule | PMID
glyceryl-ether monoxygenase | 1-Alkyl-2-lyso-sn-glycero-3-phosphocholine + Tetrahydrobiopterin + O2 → 1-hydroxyalkyl-2-lyso-sn-glycero-3-phosphocholine + 6,7-Dihydrobiopterin + H2O | cytosol | - | agmo-1 | -
Hydroxyalkyl-sn-glycerol decomposition | 1-hydroxyalkyl-2-lyso-sn-glycero-3-phosphocholine → sn-Glycero-3-phosphocholine + Fatty aldehyde | cytosol | - | - | -
aldehyde:NAD+ oxidoreductase | Fatty aldehyde + NAD+ + H2O ⇌ R total 7 + NADH + 2 H+ | cytosol | - | (alh-2 or alh-4) or alh-12 | -

Subsystem: Degradation of alkylacylglycerolipids